Protein: PSMA5 (proteasome 20S subunit alpha 5)
Species: Homo sapiens
Database: PhosphoSitePlus regulatory sites
Protein type: EC 3.4.25.1; Protease; Proteasome complex
UniProt: P28066

Modified sites with a known effect (1):
- S16 phosphorylation: DRGVNTFsPEGRLFQ | domain Proteasome_A_N | function: molecular association, regulation; phosphorylation | process: cell cycle regulation; cell growth, induced; signaling pathway regulation | protein binding: PKN2 (induced); RP1 (induced); AMPD2 (induced); CLCC1 (induced); PLK1 (induced) | note: inhibits CDK1 phosphorylation and regulates phospho-a5/PLK1/CDK1 signaling | PMID 34831298
